Organism: Homo sapiens

Regulation collected from pathway and interaction resources:
1. PRKCA (Protein kinase C alpha type) inhibits (majority of sources) or activates [this gene product] [ACSN, KEGG; PMID 11313945, 11447289, 11940581, 12040186, 12845332, 14585353, 15567848, 16488589, 17496910, 19568798, 19615955, 21386996, 6321473, 8321321]
2. PRKCD (Protein kinase C delta type) inhibits (majority of sources) or activates [this gene product] [ACSN, KEGG; PMID 11313945, 11447289, 11940581, 12040186, 12845332, 14585353, 15567848, 16488589, 17496910, 19568798, 19615955, 21386996, 6321473, 8321321]
3. PRKCZ (Protein kinase C zeta type) inhibits (majority of sources) or activates [this gene product] [ACSN, KEGG; PMID 11313945, 11447289, 11940581, 12040186, 12845332, 14585353, 15567848, 16488589, 17496910, 19568798, 19615955, 21386996, 6321473, 8321321]
4. [this gene product] ([this gene product]) activates [this gene product] [BioGRID, DIP, HINT, HPRD, HPRD-phos, Lit-BM-17, PhosphoSite, SIGNOR, iPTMnet, phosphoELM; PMID 9933164, 17897949, 18797457, 10572014, 17016520, 17192257, 18578522, 18691976, 20058876, 9233798, 9632142, 10542222, 8622893]
5. EFNB2 (Ephrin-B2) activates [this gene product] [BioGRID, CellCall, CellChatDB, CellPhoneDB, CellTalkDB, DLRP, EMBRACE, Fantom5, HINT, HPMR, HPRD, ICELLNET, REACH, Ramilowski2015, STRING, SignaLink3, Wang, connectomeDB2020, iTALK; PMID 933086311780069, 11780069, 15114347, 33961781, 24003208, 11114742, 28719605, 23331499, 9267020, 9330863]
6. EFNB1 (Ephrin-B1) activates [this gene product] [CellCall, CellChatDB, CellPhoneDB, CellTalkDB, DLRP, EMBRACE, Fantom5, HPMR, HPRD, ICELLNET, Ramilowski2015, STRING, SignaLink3, Wang, connectomeDB2020, iTALK; PMID 93308638878483, 15114347, 9330863, 8878483, 24003208, 11114742, 23331499, 9576626]
7. FOS (Protein c-Fos) acts on [this gene product] [ACSN, HPRD, KEGG; PMID 11274345, 12738796, 16393692, 17439715, 18039929, 8545107, 12972619, 7816602]
8. JUN (Transcription factor Jun) acts on [this gene product] [ACSN, KEGG; PMID 11274345, 12738796, 17439715, 18039929, 20506250, 8545107]
9. PPP2CA (Serine/threonine-protein phosphatase 2A catalytic subunit alpha isoform) inhibits [this gene product] [ACSN, KEGG; PMID 10995457, 16680151, 18039929, 18042541, 18588945]
10. CASP3 (Caspase-3) acts on [this gene product] [ACSN; PMID 16455648, 17613518, 19900451, 9390557]
11. EFNA5 (Ephrin-A5) activates [this gene product] [CellChatDB, CellPhoneDB, CellTalkDB, EMBRACE, Fantom5, HPMR, HPRD, ICELLNET, Ramilowski2015, STRING, Wang, connectomeDB2020, iTALK; PMID 1510785715107850, 15107857, 15114347, 24003208]
12. EFNB3 (Ephrin-B3) acts on [this gene product] [CellCall, CellChatDB, CellPhoneDB, CellTalkDB, DLRP, EMBRACE, Fantom5, HPMR, ICELLNET, Ramilowski2015, STRING, Wang, connectomeDB2020, iTALK; PMID 9330863, 15114347, 24003208, 11114742]
13. MAPK14 (Mitogen-activated protein kinase 14) activates [this gene product] [ACSN, KEGG; PMID 11274345, 12738796, 15187187, 18039929]
14. SRC (Proto-oncogene tyrosine-protein kinase Src) activates [this gene product] [HINT, HPRD, Lit-BM-17, NetworKIN, Wang; PMID 10644995, 9632142, 18713744, 17570479]
15. ABL1 (Tyrosine-protein kinase ABL1) activates (majority of sources) or inhibits [this gene product] [HPRD, Lit-BM-17, PhosphoPoint, SIGNOR, SPIKE, SignaLink3; PMID 11494128, 20841568, 23331499]
16. ABL2 (Tyrosine-protein kinase ABL2) acts on [this gene product] [HPRD, PhosphoPoint, SPIKE; PMID 11494128, 20841568]
17. BCL2 (Apoptosis regulator Bcl-2) acts on [this gene product] [ACSN, KEGG; PMID 12040186, 8929532]
18. L1CAM (Neural cell adhesion molecule L1) acts on [this gene product] [CellTalkDB, Fantom5, STRING, Wang, connectomeDB2020, iTALK; PMID 32196115, 22579729]
19. AFDN (Afadin) acts on [this gene product] [CellTalkDB, Cellinker, DOMINO, Fantom5, HPRD, PDZBase, Ramilowski2015, SPIKE, connectomeDB2020, iTALK; PMID 9707552]
20. BTF3 (Transcription factor BTF3) activates [this gene product] [SPIKE; PMID 17312387]
21. FYN (Tyrosine-protein kinase Fyn) activates [this gene product] [NetworKIN, Wang; PMID 17570479]
22. KALRN (Kalirin) acts on [this gene product] [HPRD, PhosphoPoint, Wang; PMID 12546821]
23. MMP9 (Matrix metalloproteinase-9) acts on [this gene product] [CellTalkDB, Cellinker, EMBRACE, Fantom5, HPRD, Ramilowski2015, connectomeDB2020, iTALK; PMID 18713744]
24. PTPRO (Receptor-type tyrosine-protein phosphatase O) acts on [this gene product] [DEPOD; PMID 16680165]
25. VEGFA (Vascular endothelial growth factor A, long form) acts on [this gene product] [CellTalkDB, Fantom5, HPRD, Ramilowski2015, iTALK; PMID 17318185]
26. Signalling regulators without a cited paper, each activates [this gene product]: AKT3, GNAI1, HRAS, IQGAP1, MAP2K1, MAP3K7, NR2C2, NRAS, PRKACA, RAB8A, SAR1A [KEGG]; ARAF, BLK, BRAF, CXCL12, FGR, HCK, LCK, LYN, PTPN13, STK26, TGFB1, TNFSF11, TRAF2, YES1 [Wang]
27. Signalling regulators without a cited paper, each inhibits [this gene product]: AMBP, DUSP1, DUSP10, DUSP2, DUSP3, DUSP9, HRC, PSMG1, PTPN6 [KEGG]
28. Signalling regulators without a cited paper, each acts on [this gene product]: RPS6KA3 [PhosphoPoint]
29. EGR1 (Early growth response protein 1) induces transcription of [this gene product] [ExTRI, KEGG, PAZAR, DoRothEA confidence D; PMID 14770179, 8702507]
30. ESR2 (Estrogen receptor beta) induces transcription of [this gene product] [ExTRI, PAZAR; PMID 17261755, 21235772]
31. AR (Androgen receptor) regulates transcription of [this gene product] [HTRIdb; PMID 20610535]
32. BTF3 (Transcription factor BTF3) induces transcription of [this gene product] [TRRUST; PMID 17312387]
33. CTNNB1 (Catenin beta-1) induces transcription of [this gene product] [TFactS; PMID 12408869]
34. JUN (Transcription factor Jun) induces transcription of [this gene product] [ExTRI, KEGG; PMID 11204428]
35. LEF1 (Lymphoid enhancer-binding factor 1) induces transcription of [this gene product] [TFactS; PMID 12408869]
36. REL (Proto-oncogene c-Rel) represses transcription of [this gene product] [DoRothEA-A, ExTRI, GEREDB, HTRI, HTRIdb, JASPAR, TRRUST, DoRothEA confidence A; PMID 19621336]
37. TCF7 (Transcription factor 7) induces transcription of [this gene product] [TFactS; PMID 12408869]
38. Transcription factors without a cited paper, each regulates transcription of [this gene product]: FOS [KEGG, PAZAR, DoRothEA confidence D]
39. hsa-miR-128a targets the mRNA of [this gene product] [miRTarBase; PMID 23835497]
40. hsa-miR-185 targets the mRNA of [this gene product] [miRTarBase; PMID 24803159]
41. Small molecules without a cited paper, each acts on [this gene product]: 135565923, 16722836, 25126798, 3081361 [CancerDrugsDB]
42. Phosphorylation at Tyr602 by [this gene product] [HPRD, KEA, SIGNOR; PMID 10572014, 17016520, 9233798, 9632142]
43. Phosphorylation at Tyr603 by [this gene product] [HPRD, KEA, PhosphoSite; PMID 10572014, 17016520, 9233798, 9632142]
44. Phosphorylation at Thr775 by [this gene product] [HPRD, KEA; PMID 17192257, 18578522]
45. Phosphorylation at Ser776 by [this gene product] [HPRD, KEA; PMID 17192257, 18578522, 18691976, 20058876]
46. Phosphorylation at Thr776 by [this gene product] [HPRD, KEA, PhosphoSite, phosphoELM; PMID 17192257, 18578522]
47. Phosphorylation at Ser777 by [this gene product] [HPRD, KEA, PhosphoSite; PMID 17192257, 18578522, 18691976, 20058876]
48. Binding partners, no direction known: ATG2A [SPIKE; PMID 20562859]; ATRIP [KEGG]; CCND1 [KEGG]; CDK1 [KEGG]; CDK4 [KEGG]; CDKN1A [KEGG]; ELK1 [KEGG]; IGF1 [KEGG]; IGFALS [KEGG]; IGFBP3 [KEGG]; JAG1 [KEGG]; JUNB [KEGG]; KITLG [KEGG]; KLHDC2 [ELM, HINT; PMID 36805027]; KSR1 [ACSN, HPRD; PMID 17613518, 11940661]; MEF2C [KEGG]; MT-CO2 [KEGG]; PLA2G4B [KEGG]; PTGS2 [KEGG]; RASD1 [KEGG]; SLC12A9 [KEGG]; SOCS1 [KEGG]; ZNF225 [KEGG]

Intercellular roles and location: adhesion, cell adhesion, cell surface, cell surface ligand, extracellular, intracellular, matrix adhesion, plasma membrane, plasma membrane transmembrane, receptor, transmembrane, transmembrane predicted
NetPath pathways: Alpha6 Beta4 Integrin; Epidermal growth factor receptor (EGFR)
SignaLink pathways: Receptor tyrosine kinase

Target: EPHB2
Identifier: P29323
Protein name: Ephrin type-B receptor 2